Curated chemical-gene interactions, Comparative Toxicogenomics Database
Organism: Homo sapiens

The compound results in increased expression of mRNA:
- CYP1A1, CYP1A2 (PMID 12107646)

Interactions in context:
- CYP1A2 protein results in increased activity of the compound (PMID 15728263)
- CYP3A4 protein affects the metabolism of the compound (PMID 2271712, 2655891)

Effects on cell and tissue processes:
- the compound results in increased negative regulation of cell population proliferation, in HEK293 Cells (PMID 29555536)

Compound: 6-chrysenamine (MeSH C100101)
